CRYAB (crystallin alpha B)
Homo sapiens, PhosphoSitePlus regulatory sites

Protein type: Chaperone; Heat shock protein
UniProt: P02511

Modified sites with a known effect (5):
- S19 phosphorylation: RPFFPFHsPSRLFDQ | domain Crystallin | function: activity, induced; protein degradation; molecular association, regulation; intracellular localization; activity, inhibited; protein conformation | process: exocytosis, inhibited; apoptosis, inhibited | protein binding: FBXO4 (induced); CASP7 (induced); CRYAB (disrupted); CASP3 (induced); GEMIN3 (induced); CASP2 (disrupted) | PMID 11096101; 12468532; 15511225; 16928191; 18061612; 23049853; 24023879; 26620801; 27641668; 36232565
- S45 phosphorylation: FPTSTSLsPFYLRPP | domain Crystallin | function: activity, induced; protein degradation; molecular association, regulation; intracellular localization; activity, inhibited; protein conformation | process: exocytosis, inhibited; apoptosis, inhibited; transcription, inhibited | protein binding: FBXO4 (induced); CASP7 (induced); CRYAB (disrupted); CASP3 (induced); GEMIN3 (induced); CASP2 (disrupted) | PMID 11096101; 12468532; 15117944; 15511225; 16129694; 16928191; 18061612; 23049853; 24023879; 26620801; 27641668; 37259226
- S59 phosphorylation: PSFLRAPsWFDTGLS | function: activity, induced; molecular association, regulation; intracellular localization; protein conformation | process: exocytosis, inhibited; apoptosis, inhibited; cytoskeletal reorganization | protein binding: CASP7 (induced); CRYAB (disrupted); CASP3 (induced); GEMIN3 (induced); CASP2 (disrupted) | PMID 11096101; 15511225; 16129694; 16928191; 18061612; 23049853; 24023879; 26620801; 27641668; 32520607; 36232565
- K92 acetylation: SPEELKVkVLGDVIE | domain HSP20 | function: activity, induced; protein stabilization; molecular association, regulation; protein conformation; activity, inhibited | process: apoptosis, inhibited | protein binding: CRYGA (induced) | note: Induces MDH activity;  higher a?nity for denatured proteins | PMID 23508955; 24128140
- T170 O-GlcNAc: REEKPAVtAAPKK__ | process: exocytosis, induced | PMID 26620801
